Reaction: 50 CMP + Phosphatidylglycerophosphate (S. typhimurium) = CDP diacylglycerol (S. typhimurium) + 50 sn-glycerol 3-phosphate
Not balanced or not checked.
Compounds:
- CMP (MNXM1103302; chebi:60377), C9H12N3O8P, charge -2, SMILES NC1=NC(=O)N([C@@H]2O[C@H](COP(=O)([O-])[O-])[C@@H](O)[C@H]2O)C=C1
- Phosphatidylglycerophosphate (S. typhimurium) (MNXM639174; seedM:cpd29725)
- CDP diacylglycerol (S. typhimurium) (MNXM497041; seedM:cpd29711)
- sn-glycerol 3-phosphate (MNXM66; chebi:57597), C3H7O6P, charge -2, SMILES O=P([O-])([O-])OC[C@H](O)CO

The same reaction in each source database:
- ModelSEED: Glycerol-3-phosphate + 0.02 CDP diacylglycerol (S. typhimurium) = CMP + H+ + 0.02 Phosphatidylglycerophosphate (S. typhimurium)

Names: Phosphatidylglycerol synthase (S. typhimurium); PGSA2_ST

Source identifiers: ModelSEED rxn30516
MetaNetX MNXR179247
